MNXR142538: cytochrome-c reductase (ubiquinol8: 4 protons translocated)

Reaction: 4 PMF (MNXM01) [side 1] + ubiquinone-8 (MNXM1368798) [side 2] + 2 H(+) (MNXM1) [side 2] + 2 Cytochrome c2 (MNXM731962) [side 2] = 4 PMF (MNXM01) [side 2] + ubiquinol-8 (MNXM191) [side 2] + 2 Cytochrome c3 (MNXM731953) [side 2]
Mass and charge balanced. Transport between compartments.
Compounds:
- PMF (MNXM01; mnx:PMF), H, charge 1, SMILES [H+]
- ubiquinone-8 (MNXM1368798; chebi:61683), C49H74O4, charge 0, SMILES COC1=C(OC)C(=O)C(C/C=C(\C)CC/C=C(\C)CC/C=C(\C)CC/C=C(\C)CC/C=C(\C)CC/C=C(\C)CC/C=C(\C)CCC=C(C)C)=C(C)C1=O
- H(+) (MNXM1; mnx:PROTON), H, charge 1, SMILES [H+]
- Cytochrome c2 (MNXM731962; seedM:cpd00110), C42H42FeN8O8S2*4, charge -2, SMILES [*]NC(=O)[C@H](CSC(C)C1=C(C)C2=N/C1=C\C1=C(C)C(CCC(=O)[O-])=C3/C=C4\N=C(/C=C5/C(C)=C(C(C)SC[C@H](NC([*])=O)C(=O)N[*])/C(=C/2)N5[Fe]N13)C(C)=C4CCC(=O)[O-])NC([*])=O
- ubiquinol-8 (MNXM191; chebi:61682), C49H76O4, charge 0, SMILES COC1=C(O)C(C)=C(C/C=C(\C)CC/C=C(\C)CC/C=C(\C)CC/C=C(\C)CC/C=C(\C)CC/C=C(\C)CC/C=C(\C)CCC=C(C)C)C(O)=C1OC
- Cytochrome c3 (MNXM731953; seedM:cpd00109), C42H42FeN8O8S2*4, charge -1, SMILES [*]NC(=O)[C@H](CSC(C)C1=C(C)C2=N/C1=C\C1=C(C)C(CCC(=O)[O-])=C3/C=C4\N=C(/C=C5/C(C)=C(C(C)SC[C@H](NC([*])=O)C(=O)N[*])/C(=C/2)N5[Fe+]N13)C(C)=C4CCC(=O)[O-])NC([*])=O
EC numbers: 1.10.2.2 (Transferred entry: 7.1.1.8)

The same reaction in each source database:
- ModelSEED rxn13689 (cytochrome-c reductase (ubiquinol8: 4 protons translocated); CY or 7): 2 H+ [inside] + 2 Cytochrome c3+ [inside] + Ubiquinol-8 [inside] = 4 H+ [outside] + 2 Cytochrome c2+ [inside] + Ubiquinone-8 [inside]
- ModelSEED rxn35348 (ubiquinol-cytochrome c oxidoreductase Complex III; R_CYOR_LPAREN_q8_RPAREN_m): 2 H+ [outside] + 2 Cytochrome c3+ [outside] + Ubiquinol-8 [outside] = 4 H+ [inside] + 2 Cytochrome c2+ [outside] + Ubiquinone-8 [outside]
